Iron-Sulfur Cluster Biogenesis, Trafficking, and Signaling: Roles for CGFS Glutaredoxins and BolA Proteins
Iron-Sulfur Cluster Biogenesis, Trafficking, and Signaling: Roles for CGFS Glutaredoxins and BolA Proteins. Evan A. Talib, et al. Biochim Biophys Acta Mol Cell Res. ;1868(1):118847-118847. PMC7837452, F7

Model for the roles of GLRX3 and BOLA2 in mammalian cytosolic iron trafficking. The cytosolic iron chaperone PCBP1 acquires Fe(II) from the labile iron pool and forms an Fe(II)-bridged complex with BOLA2 that requires GSH binding for stability. This complex is proposed to interact with apo-GLRX3 to form a GLRX3-BOLA2 heterocomplex. Each Grx domain in GLRX3 forms a [2Fe-2S]-binding complex with a BOLA2 monomer and GSH leading to formation of a [2Fe-2S]2-bridged GLRX3-BOLA22-GSH2 heterotrimer. The sulfur source required to form the [2Fe-2S] clusters is unclear, possibly provided by the cytosolic isoform of the cysteine desulfurase NFS1 or exported from the mitochondrial ISC pathway. Both the [2Fe-2S]2-GLRX3-BOLA22 heterotrimer and the [2Fe-2S]2-GLRX32 homodimer can deliver [2Fe-2S] clusters to the CIA Fe-S cluster assembly protein CIAPIN1 in vitro, although both GLRX3 and BOLA2 are required for Fe incorporation into CIAPIN1 in cell-based assays. [2Fe-2S]2-GLRX32 may also deliver clusters to the CIA scaffold protein NUBP1, which requires reductive coupling of [2Fe-2S]2+ clusters to form [4Fe-4S]2+ clusters. CIAPIN1, its functional electron transfer partner NDOR1, and NUBP1 are all components of the CIA machinery that assembles and delivers [4Fe-4S] clusters to target proteins in the cytosol and nucleus.

Automatic matches of the figure's words to Homo sapiens gene names (unchecked): NFS1, GLRX3, PCBP1, FES, BOLA2, CIAPIN1, NUBP1, NDOR1
Automatic matches of the figure's words to Mus musculus gene names (unchecked): Nfs1, Glrx3, Pcbp1, Fes, Os, Bola2, Ciapin1, Nubp1, Ndor1
